yap1 (ZFIN:ZDB-GENE-030131-9710)
GO-CAM causal activity model. Organism: Danio rerio.

Annotated activities:
- yap1 acts causally upstream of or within fin regeneration [PMID 26209644]
- yap1 acts causally upstream of or within cartilage development [PMID 19393221]
- yap1 acts causally upstream of or within regulation of organ growth [PMID 27428308]
- yap1 acts causally upstream of or within pancreas development [PMID 25915126]
- yap1 acts causally upstream of or within glucose homeostasis [PMID 30348863]
- yap1 acts causally upstream of or within ventriculo bulbo valve development [PMID 31524599]
- yap1 acts causally upstream of or within blood vessel morphogenesis [PMID 28350986]
- yap1 acts causally upstream of or within brain development [PMID 19393221]
- yap1 acts causally upstream of or within retinal pigment epithelium development [PMID 26209646]
- yap1 acts causally upstream of or within liver development [PMID 30348863]
- yap1 acts causally upstream of or within pronephric duct development [PMID 26157348]
- yap1 acts causally upstream of or within posterior lateral line development [PMID 24598795]
- yap1 acts causally upstream of or within endoderm development [PMID 25313964]
- yap1 acts causally upstream of or within cilium assembly [PMID 26157348]
- yap1 has protein binding; input tead1a [PMID 26209646]
- yap1 has transcription coactivator activity [PMID 27428308]
Other statements:
- yap1 (located in chromatin) [PMID 27428308]
- yap1 (located in nucleus) [PMID 19439659]